Chorismate biosynthesis in Deinococcus radiodurans (strain ATCC 13939 / DSM 20539 / JCM 16871 / CCUG 27074 / LMG 4051 / NBRC 15346 / NCIMB 9279 / VKM B-1422 / R1)

Class: Metabolic intermediate biosynthesis

Sub-pathway: chorismate from D-erythrose 4-phosphate and phosphoenolpyruvate
Step 3 of 7: 3-dehydroquinate dehydratase, gene aroQ (DR_0778), UniProt Q9RW91, EC 4.2.1.10
  3-dehydroquinate = 3-dehydroshikimate + H2O [RHEA:21096]
  Evidence for the pathway: by sequence model
Step 5 of 7: Shikimate kinase, gene aroK (DR_0776), UniProt Q9RW93, EC 2.7.1.71
  shikimate + ATP = 3-phosphoshikimate + ADP + H(+) [RHEA:13121]
  Cofactors: Mg(2+)
  Location: Cytoplasm
  Evidence for the pathway: by sequence model
Step 6 of 7: 3-phosphoshikimate 1-carboxyvinyltransferase, gene aroA (DR_1096), UniProt Q9RVD3, EC 2.5.1.19
  3-phosphoshikimate + phosphoenolpyruvate => 5-O-(1-carboxyvinyl)-3-phosphoshikimate + phosphate [RHEA:21256]
  Location: Cytoplasm
  Evidence for the pathway: by sequence model
Step 7 of 7: Chorismate synthase, gene aroC (DR_0775), UniProt Q9RW94, EC 4.2.3.5
  5-O-(1-carboxyvinyl)-3-phosphoshikimate = chorismate + phosphate [RHEA:21020]
  Cofactors: FMNH2
  Function: Catalyzes the anti-1,4-elimination of the C-3 phosphate and the C-6 proR hydrogen from 5-enolpyruvylshikimate-3-phosphate (EPSP) to yield chorismate, which is the branch point compound that serves as the starting substrate for the three terminal pathways of aromatic amino acid biosynthesis. This reaction introduces a second double bond into the aromatic ring system.
  Evidence for the pathway: by sequence model
